# iclR regulon

Organism: Escherichia coli str. K-12 substr. MG1655
Source: Abasy Atlas

Repressed targets (4):
- aceK (b4016), AceK: strong evidence
- aceB (b4014), malate synthase A: strong evidence
- aceA (b4015), isocitrate lyase monomer: strong evidence
- iclR (b4018), IclR transcriptional repressor: strong evidence

Regulator gene: b4018, DNA-binding transcriptional repressor IclR
